Organism: Homo sapiens

Complexes listed under this subunit:
- [this subunit] x6 [PDB; PDB:4d6k]

Subunit: DNTTIP1